# Ethanolamine utilization protein EutJ (eutJ, b2454, UniProt P77277)

Organism: Escherichia coli K-12 MG1655
General function: ethanolamine catabolic process

## Gene Ontology
Function: ethanolamine catabolic process